 L-rhamnose isomerase (L-rhamnose isomerase, rhaA, UniProt P32170)

Organism: Escherichia coli K-12
EC: 5.3.1.14
Copies in the complex: 4

Function
Involved in L-rhamnose isomerase activity. L-rhamnose = L-rhamnulose.

Reactions catalysed
β-L-rhamnopyranose => keto-L-rhamnulose
β-L-lyxopyranose <=> L-xylulose